Regulon: SiaR regulon
Species: Aggregatibacter aphrophilus NJ8700
Database: RegPrecise 3
Biological process: Sialic acid utilization
Effector: Glucosamine-6-phosphate
Regulator family: RpiR
Regulator locus tag: NT05HA_0547
Regulog: SiaR - Pasteurellales
Regulator type: Transcription factor
Regulation mode: repressor (activator)
Size: 6 genes in 2 operons
Method: comparative genomics reconstruction; positions are relative to the first gene's start codon

Regulated operons:
Operon siaP-siaT
  Sites: TTTGAAGTGATATTTCAAA at -156 (score 4.8); TTTGAAATAAAACTTCATT at -117 (score 5.3)
  siaP (NT05HA_0544): Sialic acid-binding periplasmic protein SiaP (N-acetylneuraminic-binding protein) (Neu5Ac-binding protein)(Extracytoplasmic solute receptor protein siaP)
  siaT (NT05HA_0543): TRAP-type transport system, large permease component, N-acetylneuraminate transporter / TRAP-type transport system, small permease component, N-acetylneuraminate transporter
Operon nanE-nanK-siaR-nanA
  Sites: AATGAAGTTTTATTTCAAA at -156 (score 5.3); TTTGAAATATCACTTCAAA at -117 (score 4.8)
  nanE (NT05HA_0545): N-acetylmannosamine-6-phosphate 2-epimerase (EC 5.1.3.9)
  nanK (NT05HA_0546): N-acetylmannosamine kinase (EC 2.7.1.60)
  siaR (NT05HA_0547): Sialic acid utilization regulator, RpiR family
  nanA (NT05HA_0548): N-acetylneuraminate lyase (EC 4.1.3.3)
